MNXR201287: reaction in the MetaNetX namespace

Reaction: 4-amino-4-deoxychorismate + NH4(+) + L-glutamate = (2S)-2-amino-4-deoxychorismate + L-glutamine + H2O
Mass and charge balanced.

The same reaction in each source database:
- Rhea 69568: (2S)-2-amino-4-deoxychorismate + L-glutamine + H2O = 4-amino-4-deoxychorismate + L-glutamate + NH4(+)
